Organism: Escherichia coli O8 (strain IAI1)

Sub-pathway: phosphatidate from CDP-diacylglycerol
Step 1 of 1: CDP-diacylglycerol pyrophosphatase, gene cdh (ECIAI1_4123), UniProt B7M6W9, EC 3.6.1.26
  a CDP-1,2-diacyl-sn-glycerol + H2O = a 1,2-diacyl-sn-glycero-3-phosphate + CMP + 2 H(+) [RHEA:15221]
  Location: Cell inner membrane; Single-pass membrane protein
  Evidence for the pathway: by sequence model

Pathway: CDP-diacylglycerol degradation (phospholipid metabolism) in Escherichia coli O8 (strain IAI1).
